A mathematical model (Homo sapiens)

Compartments: COMpartment (size 1)

Rules and equations
- beta_I = ln(2) / tau_I
- beta_C = ln(2) / tau_C
- alpha = ln(2) / tau_alpha
- lamda = ln(2) / tau_lamda
- A = {A_max * (1 - exp((-lamda) * (time - t_on))) / (1 - exp((-lamda) * (t_off - t_on))) if time < t_off and time >= t_on; otherwise {A_max * exp((-alpha) * (time - t_off)) if time >= t_off; otherwise 0}}
- d(H1)/dt = -beta_I * H1 + A
- d(H2)/dt = beta_I * H1 - beta_C * H2

Parameters
H1 = 0.05; H2 = 1; t_on = 1316; t_off = 1794; A_max = 6.51; tau_I = 2.82; tau_C = 23.67; tau_alpha = 25.92; tau_lamda = 24.04

This is Brown1997 - Plasma Melatonin Levels (BioModels BIOMD0000000672).

Organism: Homo sapiens
Publication: PMID 9124558
Annotated as: NCIT:C2267, GO:0030186

Brown1997 - Plasma Melatonin Levels
A mathematical model that incorporates a piecewise function for NAT activity to predict melatonin concentration.
This model is described in the article:
A mathematical model of diurnal variations in human plasma melatonin levels.
Brown EN, Choe Y, Shanahan TL, Czeisler CA.
Am. J. Physiol. 1997 Mar; 272(3 Pt 1): E506-16
Abstract:
Studies in animals and humans suggest that the diurnal pattern in plasma melatonin levels is due to the hormone's rates of synthesis, circulatory infusion and clearance, circadian control of synthesis onset and offset, environmental lighting conditions, and error in the melatonin immunoassay. A two-dimensional linear differential equation model of the hormone is formulated and is used to analyze plasma melatonin levels in 18 normal healthy male subjects during a constant routine. Recently developed Bayesian statistical procedures are used to incorporate correctly the magnitude of the immunoassay error into the analysis. The estimated parameters [median (range)] were clearance half-life of 23.67 (14.79-59.93) min, synthesis onset time of 2206 (1940-0029), synthesis offset time of 0621 (0246-0817), and maximum N-acetyltransferase activity of 7.17(2.34-17.93) pmol x l(-1) x min(-1). All were in good agreement with values from previous reports. The difference between synthesis offset time and the phase of the core temperature minimum was 1 h 15 min (-4 h 38 min-2 h 43 min). The correlation between synthesis onset and the dim light melatonin onset was 0.93. Our model provides a more physiologically plausible estimate of the melatonin synthesis onset time than that given by the dim light melatonin onset and the first reliable means of estimating the phase of synthesis offset. Our analysis shows that the circadian and pharmacokinetics parameters of melatonin can be reliably estimated from a single model.